1-Methyl-3-isobutylxanthine (part 28 of 34)
Homo sapiens, Comparative Toxicogenomics Database, MeSH D015056

- [INS protein co-treated with Dexamethasone co-treated with 1-Methyl-3-isobutylxanthine co-treated with Indomethacin co-treated with bisphenol S] results in decreased expression of OGA mRNA (PMID 28628672)
- [INS protein co-treated with Dexamethasone co-treated with 1-Methyl-3-isobutylxanthine co-treated with Indomethacin co-treated with bisphenol S] results in decreased expression of OGG1 mRNA (PMID 28628672)
- [INS protein co-treated with Dexamethasone co-treated with 1-Methyl-3-isobutylxanthine co-treated with Indomethacin co-treated with bisphenol S] results in decreased expression of OR10J5 mRNA (PMID 28628672)
- [INS protein co-treated with Dexamethasone co-treated with 1-Methyl-3-isobutylxanthine co-treated with Indomethacin co-treated with bisphenol S] results in decreased expression of OR7E91P mRNA (PMID 28628672)
- [INS protein co-treated with Dexamethasone co-treated with 1-Methyl-3-isobutylxanthine co-treated with Indomethacin co-treated with bisphenol S] results in decreased expression of ORC2 mRNA (PMID 28628672)
- [INS protein co-treated with Dexamethasone co-treated with 1-Methyl-3-isobutylxanthine co-treated with Indomethacin co-treated with bisphenol S] results in decreased expression of ORC6 mRNA (PMID 28628672)
- [INS protein co-treated with Dexamethasone co-treated with 1-Methyl-3-isobutylxanthine co-treated with Indomethacin co-treated with bisphenol S] results in decreased expression of ORM1 mRNA (PMID 28628672)
- [INS protein co-treated with Dexamethasone co-treated with 1-Methyl-3-isobutylxanthine co-treated with Indomethacin co-treated with bisphenol S] results in decreased expression of OSR2 mRNA (PMID 28628672)
- [INS protein co-treated with Dexamethasone co-treated with 1-Methyl-3-isobutylxanthine co-treated with Indomethacin co-treated with bisphenol S] results in decreased expression of PABPC1 mRNA (PMID 28628672)
- [INS protein co-treated with Dexamethasone co-treated with 1-Methyl-3-isobutylxanthine co-treated with Indomethacin co-treated with bisphenol S] results in decreased expression of PARPBP mRNA (PMID 28628672)
- [INS protein co-treated with Dexamethasone co-treated with 1-Methyl-3-isobutylxanthine co-treated with Indomethacin co-treated with bisphenol S] results in decreased expression of PCDHGA12 mRNA (PMID 28628672)
- [INS protein co-treated with Dexamethasone co-treated with 1-Methyl-3-isobutylxanthine co-treated with Indomethacin co-treated with bisphenol S] results in decreased expression of PCDHGA2 mRNA (PMID 28628672)
- [INS protein co-treated with Dexamethasone co-treated with 1-Methyl-3-isobutylxanthine co-treated with Indomethacin co-treated with bisphenol S] results in decreased expression of PCDHGA3 mRNA (PMID 28628672)
- [INS protein co-treated with Dexamethasone co-treated with 1-Methyl-3-isobutylxanthine co-treated with Indomethacin co-treated with bisphenol S] results in decreased expression of PDCD6IP mRNA (PMID 28628672)
- [INS protein co-treated with Dexamethasone co-treated with 1-Methyl-3-isobutylxanthine co-treated with Indomethacin co-treated with bisphenol S] results in decreased expression of PDCD7 mRNA (PMID 28628672)
- [INS protein co-treated with Dexamethasone co-treated with 1-Methyl-3-isobutylxanthine co-treated with Indomethacin co-treated with bisphenol S] results in decreased expression of PDXDC2P mRNA (PMID 28628672)
- [INS protein co-treated with Dexamethasone co-treated with 1-Methyl-3-isobutylxanthine co-treated with Indomethacin co-treated with bisphenol S] results in decreased expression of PDZD8 mRNA (PMID 28628672)
- [INS protein co-treated with Dexamethasone co-treated with 1-Methyl-3-isobutylxanthine co-treated with Indomethacin co-treated with bisphenol S] results in decreased expression of PGBD3 mRNA (PMID 28628672)
- [INS protein co-treated with Dexamethasone co-treated with 1-Methyl-3-isobutylxanthine co-treated with Indomethacin co-treated with bisphenol S] results in decreased expression of PGGHG mRNA (PMID 28628672)
- [INS protein co-treated with Dexamethasone co-treated with 1-Methyl-3-isobutylxanthine co-treated with Indomethacin co-treated with bisphenol S] results in decreased expression of PHF19 mRNA (PMID 28628672)
- [INS protein co-treated with Dexamethasone co-treated with 1-Methyl-3-isobutylxanthine co-treated with Indomethacin co-treated with bisphenol S] results in decreased expression of PHF20L1 mRNA (PMID 28628672)
- [INS protein co-treated with Dexamethasone co-treated with 1-Methyl-3-isobutylxanthine co-treated with Indomethacin co-treated with bisphenol S] results in decreased expression of PHLDB1 mRNA (PMID 28628672)
- [INS protein co-treated with Dexamethasone co-treated with 1-Methyl-3-isobutylxanthine co-treated with Indomethacin co-treated with bisphenol S] results in decreased expression of PIAS1 mRNA (PMID 28628672)
- [INS protein co-treated with Dexamethasone co-treated with 1-Methyl-3-isobutylxanthine co-treated with Indomethacin co-treated with bisphenol S] results in decreased expression of PICALM mRNA (PMID 28628672)
- [INS protein co-treated with Dexamethasone co-treated with 1-Methyl-3-isobutylxanthine co-treated with Indomethacin co-treated with bisphenol S] results in decreased expression of PILRA mRNA (PMID 28628672)
- [INS protein co-treated with Dexamethasone co-treated with 1-Methyl-3-isobutylxanthine co-treated with Indomethacin co-treated with bisphenol S] results in decreased expression of PKD1 mRNA (PMID 28628672)
- [INS protein co-treated with Dexamethasone co-treated with 1-Methyl-3-isobutylxanthine co-treated with Indomethacin co-treated with bisphenol S] results in decreased expression of PLAT mRNA (PMID 28628672)
- [INS protein co-treated with Dexamethasone co-treated with 1-Methyl-3-isobutylxanthine co-treated with Indomethacin co-treated with bisphenol S] results in decreased expression of PLCB1 mRNA (PMID 28628672)
- [INS protein co-treated with Dexamethasone co-treated with 1-Methyl-3-isobutylxanthine co-treated with Indomethacin co-treated with bisphenol S] results in decreased expression of PLEC mRNA (PMID 28628672)
- [INS protein co-treated with Dexamethasone co-treated with 1-Methyl-3-isobutylxanthine co-treated with Indomethacin co-treated with bisphenol S] results in decreased expression of PLEKHA1 mRNA (PMID 28628672)
- [INS protein co-treated with Dexamethasone co-treated with 1-Methyl-3-isobutylxanthine co-treated with Indomethacin co-treated with bisphenol S] results in decreased expression of PLIN3 mRNA (PMID 28628672)
- [INS protein co-treated with Dexamethasone co-treated with 1-Methyl-3-isobutylxanthine co-treated with Indomethacin co-treated with bisphenol S] results in decreased expression of PLIN5 mRNA (PMID 28628672)
- [INS protein co-treated with Dexamethasone co-treated with 1-Methyl-3-isobutylxanthine co-treated with Indomethacin co-treated with bisphenol S] results in decreased expression of PLXNA4 mRNA (PMID 28628672)
- [INS protein co-treated with Dexamethasone co-treated with 1-Methyl-3-isobutylxanthine co-treated with Indomethacin co-treated with bisphenol S] results in decreased expression of PLXNB1 mRNA (PMID 28628672)
- [INS protein co-treated with Dexamethasone co-treated with 1-Methyl-3-isobutylxanthine co-treated with Indomethacin co-treated with bisphenol S] results in decreased expression of PMS2P5 mRNA (PMID 28628672)
- [INS protein co-treated with Dexamethasone co-treated with 1-Methyl-3-isobutylxanthine co-treated with Indomethacin co-treated with bisphenol S] results in decreased expression of PNPLA3 mRNA (PMID 28628672)
- [INS protein co-treated with Dexamethasone co-treated with 1-Methyl-3-isobutylxanthine co-treated with Indomethacin co-treated with bisphenol S] results in decreased expression of POLD1 mRNA (PMID 28628672)
- [INS protein co-treated with Dexamethasone co-treated with 1-Methyl-3-isobutylxanthine co-treated with Indomethacin co-treated with bisphenol S] results in decreased expression of POLH mRNA (PMID 28628672)
- [INS protein co-treated with Dexamethasone co-treated with 1-Methyl-3-isobutylxanthine co-treated with Indomethacin co-treated with bisphenol S] results in decreased expression of POLR3H mRNA (PMID 28628672)
- [INS protein co-treated with Dexamethasone co-treated with 1-Methyl-3-isobutylxanthine co-treated with Indomethacin co-treated with bisphenol S] results in decreased expression of POM121L8P mRNA (PMID 28628672)
- [INS protein co-treated with Dexamethasone co-treated with 1-Methyl-3-isobutylxanthine co-treated with Indomethacin co-treated with bisphenol S] results in decreased expression of POM121 mRNA (PMID 28628672)
- [INS protein co-treated with Dexamethasone co-treated with 1-Methyl-3-isobutylxanthine co-treated with Indomethacin co-treated with bisphenol S] results in decreased expression of POP1 mRNA (PMID 28628672)
- [INS protein co-treated with Dexamethasone co-treated with 1-Methyl-3-isobutylxanthine co-treated with Indomethacin co-treated with bisphenol S] results in decreased expression of POU2F1 mRNA (PMID 28628672)
- [INS protein co-treated with Dexamethasone co-treated with 1-Methyl-3-isobutylxanthine co-treated with Indomethacin co-treated with bisphenol S] results in decreased expression of POU5F1 mRNA (PMID 28628672)
- [INS protein co-treated with Dexamethasone co-treated with 1-Methyl-3-isobutylxanthine co-treated with Indomethacin co-treated with bisphenol S] results in decreased expression of PPARGC1A mRNA (PMID 28628672)
- [INS protein co-treated with Dexamethasone co-treated with 1-Methyl-3-isobutylxanthine co-treated with Indomethacin co-treated with bisphenol S] results in decreased expression of PPP1R3F mRNA (PMID 28628672)
- [INS protein co-treated with Dexamethasone co-treated with 1-Methyl-3-isobutylxanthine co-treated with Indomethacin co-treated with bisphenol S] results in decreased expression of PPP3CA mRNA (PMID 28628672)
- [INS protein co-treated with Dexamethasone co-treated with 1-Methyl-3-isobutylxanthine co-treated with Indomethacin co-treated with bisphenol S] results in decreased expression of PPT2 mRNA (PMID 28628672)
- [INS protein co-treated with Dexamethasone co-treated with 1-Methyl-3-isobutylxanthine co-treated with Indomethacin co-treated with bisphenol S] results in decreased expression of PRINS mRNA (PMID 28628672)
- [INS protein co-treated with Dexamethasone co-treated with 1-Methyl-3-isobutylxanthine co-treated with Indomethacin co-treated with bisphenol S] results in decreased expression of PRKAG2 mRNA (PMID 28628672)
- [INS protein co-treated with Dexamethasone co-treated with 1-Methyl-3-isobutylxanthine co-treated with Indomethacin co-treated with bisphenol S] results in decreased expression of PRKY mRNA (PMID 28628672)
- [INS protein co-treated with Dexamethasone co-treated with 1-Methyl-3-isobutylxanthine co-treated with Indomethacin co-treated with bisphenol S] results in decreased expression of PRRX2 mRNA (PMID 28628672)
- [INS protein co-treated with Dexamethasone co-treated with 1-Methyl-3-isobutylxanthine co-treated with Indomethacin co-treated with bisphenol S] results in decreased expression of PSMD2 mRNA (PMID 28628672)
- [INS protein co-treated with Dexamethasone co-treated with 1-Methyl-3-isobutylxanthine co-treated with Indomethacin co-treated with bisphenol S] results in decreased expression of PTGER2 mRNA (PMID 28628672)
- [INS protein co-treated with Dexamethasone co-treated with 1-Methyl-3-isobutylxanthine co-treated with Indomethacin co-treated with bisphenol S] results in decreased expression of PTMA mRNA (PMID 28628672)
- [INS protein co-treated with Dexamethasone co-treated with 1-Methyl-3-isobutylxanthine co-treated with Indomethacin co-treated with bisphenol S] results in decreased expression of PTPN14 mRNA (PMID 28628672)
- [INS protein co-treated with Dexamethasone co-treated with 1-Methyl-3-isobutylxanthine co-treated with Indomethacin co-treated with bisphenol S] results in decreased expression of RACGAP1 mRNA (PMID 28628672)
- [INS protein co-treated with Dexamethasone co-treated with 1-Methyl-3-isobutylxanthine co-treated with Indomethacin co-treated with bisphenol S] results in decreased expression of RAD51-AS1 mRNA (PMID 28628672)
- [INS protein co-treated with Dexamethasone co-treated with 1-Methyl-3-isobutylxanthine co-treated with Indomethacin co-treated with bisphenol S] results in decreased expression of RAD52 mRNA (PMID 28628672)
- [INS protein co-treated with Dexamethasone co-treated with 1-Methyl-3-isobutylxanthine co-treated with Indomethacin co-treated with bisphenol S] results in decreased expression of RAD54L2 mRNA (PMID 28628672)
- [INS protein co-treated with Dexamethasone co-treated with 1-Methyl-3-isobutylxanthine co-treated with Indomethacin co-treated with bisphenol S] results in decreased expression of RAMP1 mRNA (PMID 28628672)
- [INS protein co-treated with Dexamethasone co-treated with 1-Methyl-3-isobutylxanthine co-treated with Indomethacin co-treated with bisphenol S] results in decreased expression of RASGRP2 mRNA (PMID 28628672)
- [INS protein co-treated with Dexamethasone co-treated with 1-Methyl-3-isobutylxanthine co-treated with Indomethacin co-treated with bisphenol S] results in decreased expression of RBFOX2 mRNA (PMID 28628672)
- [INS protein co-treated with Dexamethasone co-treated with 1-Methyl-3-isobutylxanthine co-treated with Indomethacin co-treated with bisphenol S] results in decreased expression of RBM25 mRNA (PMID 28628672)
- [INS protein co-treated with Dexamethasone co-treated with 1-Methyl-3-isobutylxanthine co-treated with Indomethacin co-treated with bisphenol S] results in decreased expression of RBM39 mRNA (PMID 28628672)
- [INS protein co-treated with Dexamethasone co-treated with 1-Methyl-3-isobutylxanthine co-treated with Indomethacin co-treated with bisphenol S] results in decreased expression of RBM6 mRNA (PMID 28628672)
- [INS protein co-treated with Dexamethasone co-treated with 1-Methyl-3-isobutylxanthine co-treated with Indomethacin co-treated with bisphenol S] results in decreased expression of RC3H1 mRNA (PMID 28628672)
- [INS protein co-treated with Dexamethasone co-treated with 1-Methyl-3-isobutylxanthine co-treated with Indomethacin co-treated with bisphenol S] results in decreased expression of RDH13 mRNA (PMID 28628672)
- [INS protein co-treated with Dexamethasone co-treated with 1-Methyl-3-isobutylxanthine co-treated with Indomethacin co-treated with bisphenol S] results in decreased expression of RETSAT mRNA (PMID 28628672)
- [INS protein co-treated with Dexamethasone co-treated with 1-Methyl-3-isobutylxanthine co-treated with Indomethacin co-treated with bisphenol S] results in decreased expression of RHOV mRNA (PMID 28628672)
- [INS protein co-treated with Dexamethasone co-treated with 1-Methyl-3-isobutylxanthine co-treated with Indomethacin co-treated with bisphenol S] results in decreased expression of RILPL1 mRNA (PMID 28628672)
- [INS protein co-treated with Dexamethasone co-treated with 1-Methyl-3-isobutylxanthine co-treated with Indomethacin co-treated with bisphenol S] results in decreased expression of RPL13A mRNA (PMID 28628672)
- [INS protein co-treated with Dexamethasone co-treated with 1-Methyl-3-isobutylxanthine co-treated with Indomethacin co-treated with bisphenol S] results in decreased expression of RPL13 mRNA (PMID 28628672)
- [INS protein co-treated with Dexamethasone co-treated with 1-Methyl-3-isobutylxanthine co-treated with Indomethacin co-treated with bisphenol S] results in decreased expression of RPL19 mRNA (PMID 28628672)
- [INS protein co-treated with Dexamethasone co-treated with 1-Methyl-3-isobutylxanthine co-treated with Indomethacin co-treated with bisphenol S] results in decreased expression of RPL22L1 mRNA (PMID 28628672)
- [INS protein co-treated with Dexamethasone co-treated with 1-Methyl-3-isobutylxanthine co-treated with Indomethacin co-treated with bisphenol S] results in decreased expression of RPL23AP32 mRNA (PMID 28628672)
- [INS protein co-treated with Dexamethasone co-treated with 1-Methyl-3-isobutylxanthine co-treated with Indomethacin co-treated with bisphenol S] results in decreased expression of RPL32 mRNA (PMID 28628672)
- [INS protein co-treated with Dexamethasone co-treated with 1-Methyl-3-isobutylxanthine co-treated with Indomethacin co-treated with bisphenol S] results in decreased expression of RPLP0 mRNA (PMID 28628672)
- [INS protein co-treated with Dexamethasone co-treated with 1-Methyl-3-isobutylxanthine co-treated with Indomethacin co-treated with bisphenol S] results in decreased expression of RPLP2 mRNA (PMID 28628672)
- [INS protein co-treated with Dexamethasone co-treated with 1-Methyl-3-isobutylxanthine co-treated with Indomethacin co-treated with bisphenol S] results in decreased expression of RPS18 mRNA (PMID 28628672)
- [INS protein co-treated with Dexamethasone co-treated with 1-Methyl-3-isobutylxanthine co-treated with Indomethacin co-treated with bisphenol S] results in decreased expression of RPS27 mRNA (PMID 28628672)
- [INS protein co-treated with Dexamethasone co-treated with 1-Methyl-3-isobutylxanthine co-treated with Indomethacin co-treated with bisphenol S] results in decreased expression of RPS2P32 mRNA (PMID 28628672)
- [INS protein co-treated with Dexamethasone co-treated with 1-Methyl-3-isobutylxanthine co-treated with Indomethacin co-treated with bisphenol S] results in decreased expression of RPS6 mRNA (PMID 28628672)
- [INS protein co-treated with Dexamethasone co-treated with 1-Methyl-3-isobutylxanthine co-treated with Indomethacin co-treated with bisphenol S] results in decreased expression of RPSA mRNA (PMID 28628672)
- [INS protein co-treated with Dexamethasone co-treated with 1-Methyl-3-isobutylxanthine co-treated with Indomethacin co-treated with bisphenol S] results in decreased expression of RPTOR mRNA (PMID 28628672)
- [INS protein co-treated with Dexamethasone co-treated with 1-Methyl-3-isobutylxanthine co-treated with Indomethacin co-treated with bisphenol S] results in decreased expression of RRBP1 mRNA (PMID 28628672)
- [INS protein co-treated with Dexamethasone co-treated with 1-Methyl-3-isobutylxanthine co-treated with Indomethacin co-treated with bisphenol S] results in decreased expression of RSL1D1 mRNA (PMID 28628672)
- [INS protein co-treated with Dexamethasone co-treated with 1-Methyl-3-isobutylxanthine co-treated with Indomethacin co-treated with bisphenol S] results in decreased expression of RUSC1 mRNA (PMID 28628672)
- [INS protein co-treated with Dexamethasone co-treated with 1-Methyl-3-isobutylxanthine co-treated with Indomethacin co-treated with bisphenol S] results in decreased expression of RXRA mRNA (PMID 28628672)
- [INS protein co-treated with Dexamethasone co-treated with 1-Methyl-3-isobutylxanthine co-treated with Indomethacin co-treated with bisphenol S] results in decreased expression of SCFD2 mRNA (PMID 28628672)
- [INS protein co-treated with Dexamethasone co-treated with 1-Methyl-3-isobutylxanthine co-treated with Indomethacin co-treated with bisphenol S] results in decreased expression of SCRIB mRNA (PMID 28628672)
- [INS protein co-treated with Dexamethasone co-treated with 1-Methyl-3-isobutylxanthine co-treated with Indomethacin co-treated with bisphenol S] results in decreased expression of SCUBE2 mRNA (PMID 28628672)
- [INS protein co-treated with Dexamethasone co-treated with 1-Methyl-3-isobutylxanthine co-treated with Indomethacin co-treated with bisphenol S] results in decreased expression of SCUBE3 mRNA (PMID 28628672)
- [INS protein co-treated with Dexamethasone co-treated with 1-Methyl-3-isobutylxanthine co-treated with Indomethacin co-treated with bisphenol S] results in decreased expression of SCYL1 mRNA (PMID 28628672)
- [INS protein co-treated with Dexamethasone co-treated with 1-Methyl-3-isobutylxanthine co-treated with Indomethacin co-treated with bisphenol S] results in decreased expression of SDAD1 mRNA (PMID 28628672)
- [INS protein co-treated with Dexamethasone co-treated with 1-Methyl-3-isobutylxanthine co-treated with Indomethacin co-treated with bisphenol S] results in decreased expression of SDHA mRNA (PMID 28628672)
- [INS protein co-treated with Dexamethasone co-treated with 1-Methyl-3-isobutylxanthine co-treated with Indomethacin co-treated with bisphenol S] results in decreased expression of SELO mRNA (PMID 28628672)
- [INS protein co-treated with Dexamethasone co-treated with 1-Methyl-3-isobutylxanthine co-treated with Indomethacin co-treated with bisphenol S] results in decreased expression of SEMA3B mRNA (PMID 28628672)
- [INS protein co-treated with Dexamethasone co-treated with 1-Methyl-3-isobutylxanthine co-treated with Indomethacin co-treated with bisphenol S] results in decreased expression of SEMA3G mRNA (PMID 28628672)
- [INS protein co-treated with Dexamethasone co-treated with 1-Methyl-3-isobutylxanthine co-treated with Indomethacin co-treated with bisphenol S] results in decreased expression of SEMA4G mRNA (PMID 28628672)
- [INS protein co-treated with Dexamethasone co-treated with 1-Methyl-3-isobutylxanthine co-treated with Indomethacin co-treated with bisphenol S] results in decreased expression of SEPW1 mRNA (PMID 28628672)
- [INS protein co-treated with Dexamethasone co-treated with 1-Methyl-3-isobutylxanthine co-treated with Indomethacin co-treated with bisphenol S] results in decreased expression of SETD5 mRNA (PMID 28628672)
- [INS protein co-treated with Dexamethasone co-treated with 1-Methyl-3-isobutylxanthine co-treated with Indomethacin co-treated with bisphenol S] results in decreased expression of SET mRNA (PMID 28628672)
- [INS protein co-treated with Dexamethasone co-treated with 1-Methyl-3-isobutylxanthine co-treated with Indomethacin co-treated with bisphenol S] results in decreased expression of SF1 mRNA (PMID 28628672)
- [INS protein co-treated with Dexamethasone co-treated with 1-Methyl-3-isobutylxanthine co-treated with Indomethacin co-treated with bisphenol S] results in decreased expression of SFI1 mRNA (PMID 28628672)
- [INS protein co-treated with Dexamethasone co-treated with 1-Methyl-3-isobutylxanthine co-treated with Indomethacin co-treated with bisphenol S] results in decreased expression of SFSWAP mRNA (PMID 28628672)
- [INS protein co-treated with Dexamethasone co-treated with 1-Methyl-3-isobutylxanthine co-treated with Indomethacin co-treated with bisphenol S] results in decreased expression of SGSM2 mRNA (PMID 28628672)
- [INS protein co-treated with Dexamethasone co-treated with 1-Methyl-3-isobutylxanthine co-treated with Indomethacin co-treated with bisphenol S] results in decreased expression of SH3KBP1 mRNA (PMID 28628672)
- [INS protein co-treated with Dexamethasone co-treated with 1-Methyl-3-isobutylxanthine co-treated with Indomethacin co-treated with bisphenol S] results in decreased expression of SH3PXD2A mRNA (PMID 28628672)
- [INS protein co-treated with Dexamethasone co-treated with 1-Methyl-3-isobutylxanthine co-treated with Indomethacin co-treated with bisphenol S] results in decreased expression of SHC1 mRNA (PMID 28628672)
- [INS protein co-treated with Dexamethasone co-treated with 1-Methyl-3-isobutylxanthine co-treated with Indomethacin co-treated with bisphenol S] results in decreased expression of SLC25A10 mRNA (PMID 28628672)
- [INS protein co-treated with Dexamethasone co-treated with 1-Methyl-3-isobutylxanthine co-treated with Indomethacin co-treated with bisphenol S] results in decreased expression of SLC25A18 mRNA (PMID 28628672)
- [INS protein co-treated with Dexamethasone co-treated with 1-Methyl-3-isobutylxanthine co-treated with Indomethacin co-treated with bisphenol S] results in decreased expression of SLC35E1 mRNA (PMID 28628672)
- [INS protein co-treated with Dexamethasone co-treated with 1-Methyl-3-isobutylxanthine co-treated with Indomethacin co-treated with bisphenol S] results in decreased expression of SLC35E4 mRNA (PMID 28628672)
- [INS protein co-treated with Dexamethasone co-treated with 1-Methyl-3-isobutylxanthine co-treated with Indomethacin co-treated with bisphenol S] results in decreased expression of SLC35F2 mRNA (PMID 28628672)
- [INS protein co-treated with Dexamethasone co-treated with 1-Methyl-3-isobutylxanthine co-treated with Indomethacin co-treated with bisphenol S] results in decreased expression of SLC38A5 mRNA (PMID 28628672)
- [INS protein co-treated with Dexamethasone co-treated with 1-Methyl-3-isobutylxanthine co-treated with Indomethacin co-treated with bisphenol S] results in decreased expression of SLC6A17 mRNA (PMID 28628672)
- [INS protein co-treated with Dexamethasone co-treated with 1-Methyl-3-isobutylxanthine co-treated with Indomethacin co-treated with bisphenol S] results in decreased expression of SLC7A6 mRNA (PMID 28628672)
- [INS protein co-treated with Dexamethasone co-treated with 1-Methyl-3-isobutylxanthine co-treated with Indomethacin co-treated with bisphenol S] results in decreased expression of SLTM mRNA (PMID 28628672)
- [INS protein co-treated with Dexamethasone co-treated with 1-Methyl-3-isobutylxanthine co-treated with Indomethacin co-treated with bisphenol S] results in decreased expression of SLX4 mRNA (PMID 28628672)
- [INS protein co-treated with Dexamethasone co-treated with 1-Methyl-3-isobutylxanthine co-treated with Indomethacin co-treated with bisphenol S] results in decreased expression of SMCR8 mRNA (PMID 28628672)
- [INS protein co-treated with Dexamethasone co-treated with 1-Methyl-3-isobutylxanthine co-treated with Indomethacin co-treated with bisphenol S] results in decreased expression of SMG1 mRNA (PMID 28628672)
- [INS protein co-treated with Dexamethasone co-treated with 1-Methyl-3-isobutylxanthine co-treated with Indomethacin co-treated with bisphenol S] results in decreased expression of SNAI3-AS1 mRNA (PMID 28628672)
- [INS protein co-treated with Dexamethasone co-treated with 1-Methyl-3-isobutylxanthine co-treated with Indomethacin co-treated with bisphenol S] results in decreased expression of SORD mRNA (PMID 28628672)
- [INS protein co-treated with Dexamethasone co-treated with 1-Methyl-3-isobutylxanthine co-treated with Indomethacin co-treated with bisphenol S] results in decreased expression of SPATA13 mRNA (PMID 28628672)
- [INS protein co-treated with Dexamethasone co-treated with 1-Methyl-3-isobutylxanthine co-treated with Indomethacin co-treated with bisphenol S] results in decreased expression of SPG7 mRNA (PMID 28628672)
- [INS protein co-treated with Dexamethasone co-treated with 1-Methyl-3-isobutylxanthine co-treated with Indomethacin co-treated with bisphenol S] results in decreased expression of SPRY4 mRNA (PMID 28628672)
- [INS protein co-treated with Dexamethasone co-treated with 1-Methyl-3-isobutylxanthine co-treated with Indomethacin co-treated with bisphenol S] results in decreased expression of SRRM2 mRNA (PMID 28628672)
- [INS protein co-treated with Dexamethasone co-treated with 1-Methyl-3-isobutylxanthine co-treated with Indomethacin co-treated with bisphenol S] results in decreased expression of SRSF11 mRNA (PMID 28628672)
- [INS protein co-treated with Dexamethasone co-treated with 1-Methyl-3-isobutylxanthine co-treated with Indomethacin co-treated with bisphenol S] results in decreased expression of ST6GALNAC4 mRNA (PMID 28628672)
- [INS protein co-treated with Dexamethasone co-treated with 1-Methyl-3-isobutylxanthine co-treated with Indomethacin co-treated with bisphenol S] results in decreased expression of STAG3L1 mRNA (PMID 28628672)
- [INS protein co-treated with Dexamethasone co-treated with 1-Methyl-3-isobutylxanthine co-treated with Indomethacin co-treated with bisphenol S] results in decreased expression of STAG3L2 mRNA (PMID 28628672)
- [INS protein co-treated with Dexamethasone co-treated with 1-Methyl-3-isobutylxanthine co-treated with Indomethacin co-treated with bisphenol S] results in decreased expression of STAG3 mRNA (PMID 28628672)
- [INS protein co-treated with Dexamethasone co-treated with 1-Methyl-3-isobutylxanthine co-treated with Indomethacin co-treated with bisphenol S] results in decreased expression of STEAP3 mRNA (PMID 28628672)
- [INS protein co-treated with Dexamethasone co-treated with 1-Methyl-3-isobutylxanthine co-treated with Indomethacin co-treated with bisphenol S] results in decreased expression of STMN2 mRNA (PMID 28628672)
- [INS protein co-treated with Dexamethasone co-treated with 1-Methyl-3-isobutylxanthine co-treated with Indomethacin co-treated with bisphenol S] results in decreased expression of STXBP4 mRNA (PMID 28628672)
- [INS protein co-treated with Dexamethasone co-treated with 1-Methyl-3-isobutylxanthine co-treated with Indomethacin co-treated with bisphenol S] results in decreased expression of STXBP5L mRNA (PMID 28628672)
- [INS protein co-treated with Dexamethasone co-treated with 1-Methyl-3-isobutylxanthine co-treated with Indomethacin co-treated with bisphenol S] results in decreased expression of SUGP2 mRNA (PMID 28628672)
- [INS protein co-treated with Dexamethasone co-treated with 1-Methyl-3-isobutylxanthine co-treated with Indomethacin co-treated with bisphenol S] results in decreased expression of SULF1 mRNA (PMID 28628672)
- [INS protein co-treated with Dexamethasone co-treated with 1-Methyl-3-isobutylxanthine co-treated with Indomethacin co-treated with bisphenol S] results in decreased expression of SUN2 mRNA (PMID 28628672)
- [INS protein co-treated with Dexamethasone co-treated with 1-Methyl-3-isobutylxanthine co-treated with Indomethacin co-treated with bisphenol S] results in decreased expression of SVEP1 mRNA (PMID 28628672)
- [INS protein co-treated with Dexamethasone co-treated with 1-Methyl-3-isobutylxanthine co-treated with Indomethacin co-treated with bisphenol S] results in decreased expression of SYNC mRNA (PMID 28628672)
- [INS protein co-treated with Dexamethasone co-treated with 1-Methyl-3-isobutylxanthine co-treated with Indomethacin co-treated with bisphenol S] results in decreased expression of SYNE1 mRNA (PMID 28628672)
